Curated chemical-gene interactions, Comparative Toxicogenomics Database
Organism: Sus scrofa

Effects on cell and tissue processes:
- [deoxynivalenol affects regulation of cellular metabolic process] which results in decreased abundance of the compound, in Intestinal Mucosa, Cell Line (PMID 35307453)

Compound: tyrosyl-proline (MeSH C120594)
